Organism: Arabidopsis thaliana
Source: PlantGSEA

Genes (82):
- AT3G58060 (Cation efflux family protein)
- AT3G09250 (Nuclear transport factor 2 (NTF2) family protein)
- AT3G15300 (VQ motif-containing protein)
- RD20 (Caleosin-related family protein)
- FRD3 (MATE efflux family protein)
- AT3G46630 (DCL protein (DUF3223))
- CB5-A (cytochrome B5 isoform A)
- AT4G12500 (Bifunctional inhibitor/lipid-transfer protein/seed storage 2S albumin superfamily protein)
- AT3G16800 (Protein phosphatase 2C family protein)
- LHCB4.3 (light harvesting complex photosystem II)
- AT3G26960 (Pollen Ole e 1 allergen and extensin family protein)
- AT1G43910 (P-loop containing nucleoside triphosphate hydrolases superfamily protein)
- FT (PEBP (phosphatidylethanolamine-binding protein) family protein)
- TIC21 (translocon at inner membrane of chloroplasts 21)
- AT4G14090 (UDP-Glycosyltransferase superfamily protein)
- AT1G47400 (uncharacterized protein)
- AT3G61930 (uncharacterized protein)
- NRT1.7 (nitrate transporter 1.7)
- NAS2 (nicotianamine synthase 2)
- AT1G80130 (Tetratricopeptide repeat (TPR)-like superfamily protein)
- CORI3 (Tyrosine transaminase family protein)
- PYD4 (PYRIMIDINE 4)
- GI (gigantea protein (GI))
- CSLG3 (cellulose synthase like G3)
- AT5G62720 (Integral membrane HPP family protein)
- CYP82C4 (cytochrome P450, family 82, subfamily C, polypeptide 4)
- AT5G20180 (Ribosomal protein L36)
- AT4G14020 (Rapid alkalinization factor (RALF) family protein)
- RFNR1 (root FNR 1)
- CWINV5 (cell wall invertase 5)
- AT3G05170 (Phosphoglycerate mutase family protein)
- AT2G21130 (Cyclophilin-like peptidyl-prolyl cis-trans isomerase family protein)
- MYB10 (myb domain protein 10)
- AT2G27420 (Cysteine proteinases superfamily protein)
- AT5G38030 (MATE efflux family protein)
- COPT2 (copper transporter 2)
- ELIP1 (Chlorophyll A-B binding family protein)
- AT2G36145 (uncharacterized protein)
- IDH-VI (isocitrate dehydrogenase VI)
- AT4G22610 (Bifunctional inhibitor/lipid-transfer protein/seed storage 2S albumin superfamily protein)
- LTP4 (lipid transfer protein 4)
- AT3G61920 (UvrABC system protein C)
- AT4G33040 (Thioredoxin superfamily protein)
- AT1G23140 (Calcium-dependent lipid-binding (CaLB domain) family protein)
- AT5MAT (HXXXD-type acyl-transferase family protein)
- AT1G28610 (GDSL-like Lipase/Acylhydrolase superfamily protein)
- CYP705A12 (cytochrome P450, family 705, subfamily A, polypeptide 12)
- AMY3 (alpha-amylase-like 3)
- AT2G16890 (UDP-Glycosyltransferase superfamily protein)
- AT3G12900 (2-oxoglutarate (2OG) and Fe(II)-dependent oxygenase superfamily protein)
- CYP91A2 (cytochrome P450, family 91, subfamily A, polypeptide 2)
- PAL1 (PHE ammonia lyase 1)
- AT4G32340 (Tetratricopeptide repeat (TPR)-like superfamily protein)
- AT1G68600 (aluminum activated malate transporter family protein)
- AT1G62780 (dimethylallyl, adenosine tRNA methylthiotransferase)
- CYP707A2 (cytochrome P450, family 707, subfamily A, polypeptide 2)
- SAG29 (senescence-associated gene 29)
- MGDC (monogalactosyldiacylglycerol synthase type C)
- AT3G25290 (Auxin-responsive family protein)
- SPP1 (sucrose-phosphatase 1)
- ATPMEPCRB (Plant invertase/pectin methylesterase inhibitor superfamily)
- AT5G23830 (MD-2-related lipid recognition domain-containing protein)
- LOX1 (lipoxygenase 1)
- PIL6 (phytochrome interacting factor 3-like 6)
- AT5G52450 (MATE efflux family protein)
- PP2-A8 (phloem protein 2-A8)
- AT5G66985 (uncharacterized protein)
- AT1G76960 (uncharacterized protein)
- AT2G23910 (NAD(P)-binding Rossmann-fold superfamily protein)
- bZIP (basic leucine-zipper 8)
- EDA21 (embryo sac development arrest 21)
- RBOHD (respiratory burst oxidase homologue D)
- PS2
- TT8 (basic helix-loop-helix (bHLH) DNA-binding superfamily protein)
- AT3G27570 (Sucrase/ferredoxin-like family protein)
- PRE1 (basic helix-loop-helix (bHLH) DNA-binding family protein)
- AT1G27030 (uncharacterized protein)
- AT1G18980 (RmlC-like cupins superfamily protein)
- GPT2 (glucose-6-phosphate/phosphate translocator 2)
- AT4G23885 (uncharacterized protein)
- TT5 (Chalcone-flavanone isomerase family protein)
- GSTU6 (glutathione S-transferase tau 6)

Up-regulated in elf3_16 (Table S2 PubmedID:19187043)

Set: STRASSER_ELF3_16_UP
Plants regulate their time to flowering by gathering information from the environment. Photoperiod and temperature are among the most important environmental variables. Sub-optimal, but not near-freezing, temperatures regulate flowering through the thermosensory pathway, which overlaps with the autonomous pathway. Here we show that ambient temperature regulates flowering by two genetically distinguishable pathways, one requiring TFL1 and another requiring ELF3. The delay in flowering time observed at lower temperatures was partially suppressed in single elf3 and tfl1 mutants, whereas double elf3 tfl1 mutants were insensitive to temperature. tfl1 mutations abolished the temperature response in cryptochrome mutants that are deficient in photoperiod perception, but not in phyB mutants, which have a constitutive photoperiodic response. In contrast to tfl1, elf3 mutations were able to suppress the temperature response in phyB mutants, but not in cryptochrome mutants. Gene expression profiles revealed that the tfl1 and elf3 effects are due to the activation of different sets of genes, and identified CCA1 and SOC1/AGL20 as being important cross-talk points. Finally, genome-wide gene expression analysis strongly suggests a general and complementary role for ELF3 and TFL1 in temperature signalling
Authors: Liming Lai and Xijin Ge
Collection: Literature
